UFD4 (putative ubiquitin-protein ligase UFD4)
Saccharomyces cerevisiae, UbiBrowser, known E3 ligase substrates

E3 family: SINGLE_OTHER

Substrates (4):
- CUE1 (Cue1p): PMID 22199232
- SSK1 (mitogen-activated protein kinase kinase kinase SSK1): PMID 22199232
- RAD4 (Rad4p): PMID 22199232
- UBC7 (E2 ubiquitin-conjugating protein UBC7): PMID 22199232
